maltose alpha-D-glucosyltransferase / alpha-amylase
KEGG ortholog K05343
Symbol: treS
EC: 5.4.99.16, 3.2.1.1

Reactions catalysed:
Maltose <=> alpha,alpha-Trehalose (R01557)
Starch + H2O <=> Dextrin + Starch (R02108)
Starch <=> Dextrin + Maltose (R02112)
Maltodextrin + H2O <=> Maltose (R11262)

Pathways:
Starch and sucrose metabolism (map00500)
Metabolic pathways (map01100)
Biosynthesis of secondary metabolites (map01110)

Functional classification:
Enzymes > 3. Hydrolases > 3.2  Glycosylases > 3.2.1  Glycosidases, i.e. enzymes that hydrolyse O- and S-glycosyl compounds > 3.2.1.1  alpha-amylase
Enzymes > 5. Isomerases > 5.4  Intramolecular transferases > 5.4.99  Transferring other groups > 5.4.99.16  maltose alpha-D-glucosyltransferase

Genes in model organisms:
Mycobacterium tuberculosis H37Rv: treS
Pseudomonas aeruginosa PAO1: PA2152

Cross-references:
COG: COG0366
GO: 0047471 0004556
CAZy: GH13

References:
Kalscheuer R et al. Self-poisoning of Mycobacterium tuberculosis by targeting GlgE in an alpha-glucan pathway. Nat Chem Biol 6:376-84 (2010) doi:10.1038/nchembio.340
Pan YT et al. Trehalose synthase converts glycogen to trehalose. FEBS J 275:3408-20 (2008) doi:10.1111/j.1742-4658.2008.06491.x
